Pathway: L-arginine biosynthesis
Organism: Salmonella paratyphi B (strain ATCC BAA-1250 / SPB7)

Class: Amino-acid biosynthesis

Sub-pathway: L-ornithine from N(2)-acetyl-L-ornithine (linear)
Step 1 of 1: Acetylornithine deacetylase, gene argE (SPAB_05105), UniProt A9N0G7, EC 3.5.1.16
  N(2)-acetyl-L-ornithine + H2O = L-ornithine + acetate [RHEA:15941]
  Cofactors: Zn(2+), Co(2+), glutathione
  Location: Cytoplasm
  Evidence for the pathway: by sequence model

Sub-pathway: L-arginine from L-ornithine and carbamoyl phosphate
Step 2 of 3: Argininosuccinate synthase, gene argG (SPAB_04102), UniProt A9N735, EC 6.3.4.5
  L-citrulline + L-aspartate + ATP = 2-(N(omega)-L-arginino)succinate + AMP + diphosphate + H(+) [RHEA:10932]
  Location: Cytoplasm
  Evidence for the pathway: by sequence model
Step 3 of 3: Argininosuccinate lyase, gene argH (SPAB_05108), UniProt A9N0H0, EC 4.3.2.1
  2-(N(omega)-L-arginino)succinate = fumarate + L-arginine [RHEA:24020]
  Location: Cytoplasm
  Evidence for the pathway: by sequence model

Sub-pathway: N(2)-acetyl-L-ornithine from L-glutamate
Step 2 of 4: Acetylglutamate kinase, gene argB (SPAB_05107), UniProt A9N0G9, EC 2.7.2.8
  N-acetyl-L-glutamate + ATP = N-acetyl-L-glutamyl 5-phosphate + ADP [RHEA:14629]
  Location: Cytoplasm
  Function: Catalyzes the ATP-dependent phosphorylation of N-acetyl-L-glutamate.
  Evidence for the pathway: by sequence model
